GDPGP1 (Homo sapiens): relations recorded in HumanCyc
The pairs below are inferred automatically from reactions and complexes. Any citations are for those, not for the pair itself.

GDPGP1 catalyses a step that follows the step catalysed by GALT [PMID 21507950]; PGM1 [PMID 2533352, 21507950]; PGM2 [PMID 2533352, 21507950]; PHKA1 [PMID 21507950]; PHKA2 [PMID 21507950]; PHKB [PMID 21507950]; PHKG1 [PMID 21507950]; PHKG2 [PMID 21507950]; PYGB [PMID 3346228, 21507950]; PYGL [PMID 9536091, 21507950]; PYGM [PMID 3466902, 21507950].
GDPGP1 catalyses a step that precedes the step catalysed by PGM1 [PMID 2533352, 21507950]; PGM2 [PMID 2533352, 21507950]; PGM2L1 [PMID 21507950]; UGP2 [PMID 8631325, 21507950].
GDPGP1 controls consumption of GDP-alpha-D-glucose(2-) [PMID 21507950]; alpha-D-glucose 1-phosphate(2-) [PMID 21507950].
GDPGP1 controls production of GDP-alpha-D-glucose(2-) [PMID 21507950]; alpha-D-glucose 1-phosphate(2-) [PMID 21507950].